Reaction: L-sepiapterin + H(+) + NADPH = NADP(+) + L-threo-7,8-dihydrobiopterin
Mass and charge balanced.

The same reaction in each source database:
- KEGG: L-threo-7,8-Dihydrobiopterin + NADP+ <=> Sepiapterin + NADPH + H+
- MetaCyc: L-threo-7,8-dihydrobiopterin + NADP+ <= sepiapterin + NADPH + H+
- Rhea: L-threo-7,8-dihydrobiopterin + NADP(+) = L-sepiapterin + NADPH + H(+)
- ModelSEED: NADP + L-threo-7,8-Dihydrobiopterin = NADPH + H+ + Sepiapterin

Names: L-threo-7,8-dihydrobiopterin:NADP+ oxidoreductase; R09989; sepiapterin reductase (L-threo-7,8-dihydrobiopterin forming)
EC numbers: 1.1.1.325 (sepiapterin reductase (L-threo-7,8-dihydrobiopterin forming))
Source identifiers: KEGG R09989, MetaCyc RXN-13222, Rhea 32619, ModelSEED rxn16835
MetaNetX MNXR139746
